MNXR169151: reaction in the MetaNetX namespace

Reaction: N-acetylneuraminate + ganglioside GM1 (d18:1(4E)/18:0) = ganglioside GD1b(d18:1(4E)/18:0) + H2O
Mass and charge balanced.
Compounds:
- N-acetylneuraminate (MNXM1106046; chebi:35418), C11H18NO9, charge -1, SMILES CC(=O)N[C@H]1[C@H]([C@H](O)[C@H](O)CO)OC(O)(C(=O)[O-])C[C@@H]1O
- ganglioside GM1 (d18:1(4E)/18:0) (MNXM27534; chebi:73110), C73H130N3O31, charge -1, SMILES CCCCCCCCCCCCC/C=C/[C@@H](O)[C@H](CO[C@@H]1O[C@H](CO)[C@@H](O[C@@H]2O[C@H](CO)[C@H](O[C@@H]3O[C@H](CO)[C@H](O)[C@H](O[C@@H]4O[C@H](CO)[C@H](O)[C@H](O)[C@H]4O)[C@H]3NC(C)=O)[C@H](O[C@]3(C(=O)[O-])C[C@H](O)[C@@H](NC(C)=O)[C@H]([C@H](O)[C@H](O)CO)O3)[C@H]2O)[C@H](O)[C@H]1O)NC(=O)CCCCCCCCCCCCCCCCC
- ganglioside GD1b(d18:1(4E)/18:0) (MNXM162659; chebi:88231), C84H146N4O39, charge -2, SMILES CCCCCCCCCCCCC/C=C/[C@@H](O)[C@H](CO[C@@H]1O[C@H](CO)[C@@H](O[C@@H]2O[C@H](CO)[C@H](O[C@@H]3O[C@H](CO)[C@H](O)[C@H](O[C@@H]4O[C@H](CO)[C@H](O)[C@H](O)[C@H]4O)[C@H]3NC(C)=O)[C@H](O[C@]3(C(=O)[O-])C[C@H](O)[C@@H](NC(C)=O)[C@H]([C@H](O)[C@@H](CO)O[C@]4(C(=O)[O-])C[C@H](O)[C@@H](NC(C)=O)[C@H]([C@H](O)[C@H](O)CO)O4)O3)[C@H]2O)[C@H](O)[C@H]1O)NC(=O)CCCCCCCCCCCCCCCCC
- H2O (WATER; mnx:WATER), H2O, charge 0, SMILES [H]O[H]

The same reaction in each source database:
- Rhea 48152: ganglioside GD1b(d18:1(4E)/18:0) + H2O = ganglioside GM1 (d18:1(4E)/18:0) + N-acetylneuraminate
